Pathway figure: Characterized pathway for activation of STAT
Paper: Making connections in insect innate immunity. Megan B. Kingsolver, et al. Proc Natl Acad Sci U S A. 2012 Nov 13;109(46):18639-18640. PMC3503154, F1

Caption: (A) Characterized pathway for activation of STAT. The Upd3 ligand binds Domeless, leading to recruitment of hopscotch (Jak) and STAT. Phosphorylation of STAT allows nuclear translocation, promoter binding, and activation of transcription. (B) Dicer-2–dependent activation of STAT transcription via Vago signaling. Dicer-2 binds viral dsRNA and, through an unknown mechanism, activates expression of Vago. Processed and secreted Vago binds to an unknown cellular receptor, resulting in Jak-STAT activation and expression of vir-1 and yet-uncharacterized antiviral genes.
